Drugs, Chinese Herbal
Rattus norvegicus, Comparative Toxicogenomics Database, MeSH D004365

Drugs, Chinese Herbal results in decreased expression of mRNA:
- Cyb5a, Cyp1a1, Cyp2b1, Cyp2b2, Cyp2c11, Cyp2e1, Cyp3a23-3a1 (PMID 15706880)
- Cyp1a2, Ugt1a1, UGT1A6 (PMID 26590097)
- Hras, Kras, Nras (PMID 12747207)
- Cyp11a1, Star (PMID 17895526)
- Col3a1 (PMID 12076858)
- Tgfb1 (PMID 17177138)
- Tnf (PMID 12467913)

Drugs, Chinese Herbal results in decreased expression of protein:
- Cyp11a1, Prkaca, Star (PMID 17895526)
- Il2, Il6 (PMID 17161813)
- Tgfb1, Timp2 (PMID 17526172)
- Acta2 (PMID 12076858)
- Bax (PMID 15998571)
- Bcl2l1 (PMID 15950418)
- Tnf (PMID 12467913)

Drugs, Chinese Herbal results in increased expression of mRNA:
- Cyp11a1, Hsd3b1, Star (PMID 21899001)
- Cyp1a1, Cyp2c11, Cyp3a23-3a1 (PMID 15706880)
- Cyp1a2, Cyp1b1 (PMID 16901605)
- Cyp3a2 (PMID 22792809)
- Hgf (PMID 16696918)
- Runx2 (PMID 16543677)

Drugs, Chinese Herbal results in increased expression of protein:
- Bax, Fas (PMID 15950418)
- Igf1, Tgfb1 (PMID 16548355)
- Bcl2 (PMID 15998571)
- Cyp1a1 (PMID 16901605)
- Lep (PMID 18227024)
- Mmp2 (PMID 17526172)
- Myc (PMID 12467913)

Drugs, Chinese Herbal results in increased activity of protein:
- Adrb2 (PMID 19363516)
- Cyp1a1 (PMID 16901605)
- Cyp1a2 (PMID 24494561)
- Gpt (PMID 26590097)

Drugs, Chinese Herbal results in decreased activity of protein:
- Cyp11a1, Cyp19a1, HSD3B (PMID 17895526)
- Alox5 (PMID 19066064)

Drugs, Chinese Herbal affects the expression of mRNA:
- Spp1, Tgfb1, Timp1 (PMID 21812276)

Drugs, Chinese Herbal affects the expression of protein:
- Afp (PMID 19850985)

Drugs, Chinese Herbal results in decreased expression of protein modified form:
- Agt (PMID 17177138)

Interactions in context:
- [Drugs, Chinese Herbal co-treated with Plant Preparations co-treated with Plant Preparations] inhibits the reaction [Dimethylnitrosamine results in increased expression of ACTA2 mRNA] (PMID 17724770)
- [Drugs, Chinese Herbal co-treated with Plant Preparations co-treated with Plant Preparations] inhibits the reaction [Dimethylnitrosamine results in increased expression of ACTA2 protein] (PMID 17724770)
- Drugs, Chinese Herbal inhibits the reaction [Dimethylnitrosamine results in increased expression of ACTA2 mRNA] (PMID 15864749, 18237412, 18371158)
- Drugs, Chinese Herbal inhibits the reaction [Dimethylnitrosamine results in increased expression of ACTA2 protein] (PMID 17666798, 18237412)
- Drugs, Chinese Herbal inhibits the reaction [Ethanol results in increased expression of ACTA2 protein] (PMID 22446813)
- Drugs, Chinese Herbal binds to and results in decreased activity of ADRB1 protein (PMID 11425575)
- Drugs, Chinese Herbal binds to and results in decreased activity of ADRB2 protein (PMID 11425575)
- Drugs, Chinese Herbal inhibits the reaction [Streptozocin results in increased expression of AGT protein] (PMID 20547220)
- Drugs, Chinese Herbal inhibits the reaction [Streptozocin results in increased expression of AGTR2 mRNA] (PMID 15587404)
- Drugs, Chinese Herbal inhibits the reaction [Streptozocin results in increased expression of AGTR2 protein] (PMID 15587404)
- Drugs, Chinese Herbal inhibits the reaction [Carbon Tetrachloride results in decreased expression of ALB protein] (PMID 15673190)
- Drugs, Chinese Herbal inhibits the reaction [Doxorubicin results in decreased expression of ATP2A2 mRNA] (PMID 19606512)
- Drugs, Chinese Herbal inhibits the reaction [Doxorubicin results in decreased expression of ATP2A2 protein] (PMID 19606512)
- Drugs, Chinese Herbal inhibits the reaction [1-Methyl-4-phenylpyridinium results in increased expression of BAX mRNA] (PMID 19524685)
- Drugs, Chinese Herbal inhibits the reaction [1-Methyl-4-phenylpyridinium results in increased expression of BAX protein] (PMID 19524685)
- Drugs, Chinese Herbal inhibits the reaction [1-Methyl-4-phenylpyridinium results in decreased expression of BCL2 mRNA] (PMID 19524685)
- Drugs, Chinese Herbal inhibits the reaction [1-Methyl-4-phenylpyridinium results in decreased expression of BCL2 protein] (PMID 19524685)
- Drugs, Chinese Herbal inhibits the reaction [Doxorubicin results in decreased expression of BCL2 protein] (PMID 17582587)
- Drugs, Chinese Herbal inhibits the reaction [Ethanol results in increased expression of BCL2 mRNA] (PMID 22446813)
- Drugs, Chinese Herbal inhibits the reaction [Streptozocin results in decreased expression of BCL2 mRNA] (PMID 15587404)
- Drugs, Chinese Herbal inhibits the reaction [Streptozocin results in decreased expression of BCL2 protein] (PMID 15587404)
- Drugs, Chinese Herbal inhibits the reaction [Puromycin Aminonucleoside results in increased expression of BMPR2 mRNA] (PMID 17803470)
- Drugs, Chinese Herbal inhibits the reaction [1-Methyl-4-phenylpyridinium results in increased activity of CASP3 protein] (PMID 19524685)
- Drugs, Chinese Herbal inhibits the reaction [Dimethylnitrosamine results in increased expression of CD68 protein] (PMID 18371158)
- Drugs, Chinese Herbal inhibits the reaction [Carbon Tetrachloride results in increased expression of COL1A1 mRNA] (PMID 12632512)
- Drugs, Chinese Herbal inhibits the reaction [Thioacetamide results in increased expression of COL1A1 mRNA] (PMID 17629604)
- Drugs, Chinese Herbal inhibits the reaction [TGFB1 protein results in increased expression of COL1A2 mRNA] (PMID 19474275)
- Drugs, Chinese Herbal inhibits the reaction [Carbon Tetrachloride results in increased expression of COL3A1 mRNA] (PMID 12632512)
- Drugs, Chinese Herbal inhibits the reaction [Thioacetamide results in increased expression of COL3A1 mRNA] (PMID 17629604)
- CREB1 protein promotes the reaction [[Endosulfan co-treated with Drugs, Chinese Herbal] results in increased expression of CREB1 protein modified form] (PMID 34089567)
- CREB1 protein promotes the reaction [[Endosulfan co-treated with Drugs, Chinese Herbal] results in increased expression of DNM1L protein modified form] (PMID 34089567)
- [Endosulfan co-treated with Drugs, Chinese Herbal] results in increased expression of CREB1 protein modified form (PMID 34089567)
- naphthol AS-E phosphate inhibits the reaction [[Endosulfan co-treated with Drugs, Chinese Herbal] results in increased expression of CREB1 protein modified form] (PMID 34089567)
- Drugs, Chinese Herbal inhibits the reaction [Cyclophosphamide results in decreased expression of CREM mRNA] (PMID 17624719)
- Drugs, Chinese Herbal inhibits the reaction [Cyclophosphamide results in decreased expression of CREM protein] (PMID 17624719)
- Drugs, Chinese Herbal inhibits the reaction [Benzo(a)pyrene results in increased activity of CYP1A1 protein] (PMID 16901605)
- Drugs, Chinese Herbal inhibits the reaction [beta-Naphthoflavone results in increased activity of CYP1A1 protein] (PMID 16901605)
- Drugs, Chinese Herbal inhibits the reaction [Tetrachlorodibenzodioxin results in increased activity of CYP1A1 protein] (PMID 16901605)
- Drugs, Chinese Herbal inhibits the reaction [Tetrachlorodibenzodioxin results in increased expression of CYP1A1 mRNA] (PMID 17624648)
- Drugs, Chinese Herbal inhibits the reaction [Tetrachlorodibenzodioxin results in increased expression of CYP1A1 protein] (PMID 16901605)
- Drugs, Chinese Herbal promotes the reaction [Tetrachlorodibenzodioxin results in increased activity of CYP1A1 protein] (PMID 16901605)
- Drugs, Chinese Herbal promotes the reaction [Tetrachlorodibenzodioxin results in increased expression of CYP1A1 mRNA] (PMID 16901605)
- Drugs, Chinese Herbal promotes the reaction [Tetrachlorodibenzodioxin results in increased expression of CYP1A1 protein] (PMID 16901605)
- Drugs, Chinese Herbal promotes the reaction [Thioacetamide results in increased expression of CYP1A1 protein] (PMID 17629604)
- Drugs, Chinese Herbal promotes the reaction [Tetrachlorodibenzodioxin results in increased expression of CYP1A2 mRNA] (PMID 16901605)
- Drugs, Chinese Herbal promotes the reaction [Tetrachlorodibenzodioxin results in increased expression of CYP1B1 mRNA] (PMID 16901605)
- Drugs, Chinese Herbal inhibits the reaction [Carbon Tetrachloride results in increased expression of CYP2E1 mRNA] (PMID 24582681)
- Drugs, Chinese Herbal inhibits the reaction [Carbon Tetrachloride results in increased expression of CYP4A2 mRNA] (PMID 24582681)
- Drugs, Chinese Herbal inhibits the reaction [Endosulfan results in decreased expression of DNM1L protein modified form] (PMID 34089567)
- [Endosulfan co-treated with Drugs, Chinese Herbal] results in increased expression of DNM1L protein modified form (PMID 34089567)
- naphthol AS-E phosphate inhibits the reaction [[Endosulfan co-treated with Drugs, Chinese Herbal] results in increased expression of DNM1L protein modified form] (PMID 34089567)
- Drugs, Chinese Herbal inhibits the reaction [[2-Acetylaminofluorene co-treated with Diethylnitrosamine] results in increased expression of FOS protein] (PMID 17696247)
- [Phenytoin co-treated with Drugs, Chinese Herbal] inhibits the reaction [Kainic Acid results in increased expression of FOS mRNA] (PMID 8758711)
- Drugs, Chinese Herbal inhibits the reaction [Carbon Tetrachloride results in increased activity of GPT protein] (PMID 15673190)
- Drugs, Chinese Herbal inhibits the reaction [[lipopolysaccharide, E coli O55-B5 co-treated with BCG Vaccine] results in increased activity of GPT protein] (PMID 19196740)
- Drugs, Chinese Herbal inhibits the reaction [dinitrophenyl-bovine serum albumin results in increased expression of IL13 mRNA] (PMID 31751647)
- Drugs, Chinese Herbal inhibits the reaction [Lipopolysaccharides results in increased expression of IL1B protein] (PMID 34874107)
- Drugs, Chinese Herbal inhibits the reaction [Uric Acid results in increased expression of IL1B mRNA] (PMID 19655406)
- Drugs, Chinese Herbal inhibits the reaction [Uric Acid results in increased expression of IL1B protein] (PMID 19655406)
- Drugs, Chinese Herbal inhibits the reaction [dinitrophenyl-bovine serum albumin results in increased expression of IL4 mRNA] (PMID 31751647)
- Drugs, Chinese Herbal inhibits the reaction [Ethanol results in increased expression of IL6 protein] (PMID 22446813)
- Drugs, Chinese Herbal inhibits the reaction [Lipopolysaccharides results in increased expression of IL6 protein] (PMID 34874107)
- Drugs, Chinese Herbal inhibits the reaction [[2-Acetylaminofluorene co-treated with Diethylnitrosamine] results in increased expression of JUN protein] (PMID 17696247)
- Drugs, Chinese Herbal inhibits the reaction [[Carbon Tetrachloride co-treated with Ethanol] results in increased expression of LEP protein] (PMID 18227024)
- Drugs, Chinese Herbal inhibits the reaction [[Carbon Tetrachloride co-treated with Ethanol] results in increased expression of LEPR protein] (PMID 18227024)
- Drugs, Chinese Herbal inhibits the reaction [tert-Butylhydroperoxide results in increased phosphorylation of MAPK1 protein] (PMID 20922651)
- Drugs, Chinese Herbal inhibits the reaction [tert-Butylhydroperoxide results in increased phosphorylation of MAPK3 protein] (PMID 20922651)
- Drugs, Chinese Herbal inhibits the reaction [Dimethylnitrosamine results in increased expression of MMP1 mRNA] (PMID 16270385)
- Drugs, Chinese Herbal inhibits the reaction [Dimethylnitrosamine results in increased expression of MMP14 protein] (PMID 18371158)
- Drugs, Chinese Herbal inhibits the reaction [Dimethylnitrosamine results in decreased expression of MMP2 protein] (PMID 16965748)
- Drugs, Chinese Herbal inhibits the reaction [Dimethylnitrosamine results in increased expression of MMP2 mRNA] (PMID 17036385)
- Drugs, Chinese Herbal inhibits the reaction [Ethanol results in increased activity of MPO protein] (PMID 22446813)
- Drugs, Chinese Herbal inhibits the reaction [[2-Acetylaminofluorene co-treated with Diethylnitrosamine] results in increased expression of MYC protein] (PMID 17696247)
- Drugs, Chinese Herbal inhibits the reaction [Streptozocin results in decreased expression of NFKBIA mRNA] (PMID 17900838)
- Drugs, Chinese Herbal inhibits the reaction [Doxorubicin results in increased expression of NOS2 protein] (PMID 17582587)
- Drugs, Chinese Herbal inhibits the reaction [Streptozocin results in decreased expression of NPHS1 mRNA] (PMID 20547220)
- Drugs, Chinese Herbal inhibits the reaction [Streptozocin results in decreased expression of NPHS1 protein] (PMID 20547220)
- Drugs, Chinese Herbal inhibits the reaction [Doxorubicin results in decreased expression of NPHS2 mRNA] (PMID 21354902)
- Drugs, Chinese Herbal inhibits the reaction [Streptozocin results in decreased expression of NPHS2 mRNA] (PMID 20547220)
- Drugs, Chinese Herbal inhibits the reaction [Streptozocin results in decreased expression of NPHS2 protein] (PMID 20547220)
- Drugs, Chinese Herbal inhibits the reaction [Streptozocin results in increased expression of NPPA protein] (PMID 16409969)
- Drugs, Chinese Herbal inhibits the reaction [Dimethylnitrosamine results in increased expression of PCNA protein] (PMID 17666798)
- Drugs, Chinese Herbal inhibits the reaction [Dimethylnitrosamine results in increased expression of PDGFB mRNA] (PMID 17036385)
- Drugs, Chinese Herbal inhibits the reaction [Carbon Tetrachloride affects the expression of PDIA3 protein] (PMID 16613267)
- Silymarin inhibits the reaction [Drugs, Chinese Herbal results in decreased expression of PPARG mRNA] (PMID 24582681)
- Drugs, Chinese Herbal inhibits the reaction [Lipopolysaccharides results in increased expression of RELA protein] (PMID 34874107)
- Drugs, Chinese Herbal inhibits the reaction [Streptozocin results in increased expression of RELA mRNA] (PMID 17900838)
- Drugs, Chinese Herbal inhibits the reaction [Uric Acid results in increased localization of and results in increased activity of RELA protein] (PMID 19655406)
- Drugs, Chinese Herbal inhibits the reaction [Carbon Tetrachloride affects the expression of RIDA protein] (PMID 16613267)
- Drugs, Chinese Herbal inhibits the reaction [Streptozocin results in increased expression of SLC2A1 mRNA] (PMID 16409969)
- Drugs, Chinese Herbal inhibits the reaction [Carbon Tetrachloride results in increased expression of SMAD3 mRNA] (PMID 15818738)
- Drugs, Chinese Herbal inhibits the reaction [Carbon Tetrachloride results in increased expression of SMAD3 protein] (PMID 15818738, 17163593)
- Drugs, Chinese Herbal inhibits the reaction [Carbon Tetrachloride results in decreased expression of SMAD7 protein] (PMID 17163593)
- Drugs, Chinese Herbal inhibits the reaction [Doxorubicin results in decreased activity of SOD2 protein] (PMID 17582587)
- Drugs, Chinese Herbal inhibits the reaction [Puromycin Aminonucleoside results in increased expression of SPP1 protein] (PMID 14738908)
- Drugs, Chinese Herbal inhibits the reaction [Carbon Tetrachloride results in increased expression of TGFB1 mRNA] (PMID 12632512, 15818738, 17163593)
- Drugs, Chinese Herbal inhibits the reaction [Carbon Tetrachloride results in increased expression of TGFB1 protein] (PMID 12632512, 15818738, 17163593)
- Drugs, Chinese Herbal inhibits the reaction [Dimethylnitrosamine results in increased expression of TGFB1 mRNA] (PMID 15339415, 15864749, 17036385)
- Drugs, Chinese Herbal inhibits the reaction [Dimethylnitrosamine results in increased expression of TGFB1 protein] (PMID 18371158)
- Drugs, Chinese Herbal inhibits the reaction [Ethanol results in increased expression of TGFB1 protein] (PMID 22446813)
- Drugs, Chinese Herbal inhibits the reaction [Puromycin Aminonucleoside results in increased expression of TGFB1 protein] (PMID 14738908)
- Drugs, Chinese Herbal inhibits the reaction [Thioacetamide results in increased expression of TGFB1 mRNA] (PMID 17629604)
- Drugs, Chinese Herbal inhibits the reaction [Carbon Tetrachloride results in increased expression of TGFBR2 mRNA] (PMID 15818738, 17163593)
- Drugs, Chinese Herbal inhibits the reaction [Levodopa promotes the reaction [Oxidopamine results in decreased expression of TH mRNA]] (PMID 12585172)
- Drugs, Chinese Herbal inhibits the reaction [Dimethylnitrosamine results in increased expression of TIMP1 mRNA] (PMID 15339415, 17036385, 18371158)
- Drugs, Chinese Herbal inhibits the reaction [Dimethylnitrosamine results in increased expression of TIMP1 protein] (PMID 16270385)
- Drugs, Chinese Herbal inhibits the reaction [Dimethylnitrosamine results in increased expression of TIMP2 mRNA] (PMID 17036385, 18371158)
- Drugs, Chinese Herbal inhibits the reaction [Dimethylnitrosamine results in increased expression of TIMP2 protein] (PMID 16965748)
- Drugs, Chinese Herbal inhibits the reaction [Dimethylnitrosamine results in increased expression of TNF mRNA] (PMID 17036385)
- Drugs, Chinese Herbal inhibits the reaction [Dimethylnitrosamine results in increased expression of TNF protein] (PMID 18371158)
- Drugs, Chinese Herbal inhibits the reaction [Ethanol results in increased expression of TNF protein] (PMID 22446813)
- Drugs, Chinese Herbal inhibits the reaction [Lipopolysaccharides results in increased expression of TNF protein] (PMID 34874107)
- Drugs, Chinese Herbal inhibits the reaction [Uric Acid results in increased expression of TNF mRNA] (PMID 19655406)
- Drugs, Chinese Herbal inhibits the reaction [Uric Acid results in increased expression of TNF protein] (PMID 19655406)

Effects on cell and tissue processes:
- Drugs, Chinese Herbal inhibits the reaction [Doxorubicin results in increased apoptotic process], in Liver (PMID 17582587)
- Drugs, Chinese Herbal inhibits the reaction [Doxorubicin results in increased apoptotic process], in Kidney (PMID 17582587)
- Drugs, Chinese Herbal inhibits the reaction [Isoproterenol results in increased apoptotic process], in Myocardium (PMID 12577380)
- Drugs, Chinese Herbal results in increased cellular oxidant detoxification, in Leydig Cells, Cell Line (PMID 34089567)
- [Drugs, Chinese Herbal results in increased cellular oxidant detoxification] which results in decreased abundance of Reactive Oxygen Species, in Leydig Cells, Cell Line (PMID 34089567)
- Drugs, Chinese Herbal inhibits the reaction [Dietary Fats results in increased cholesterol biosynthetic process], in Liver (PMID 27369808)
- Drugs, Chinese Herbal affects glomerular filtration, in Cardiovascular System (PMID 8982436)
- Drugs, Chinese Herbal inhibits the reaction [Doxorubicin results in decreased glutathione biosynthetic process], in Plasma (PMID 17582587)
- Drugs, Chinese Herbal inhibits the reaction [Doxorubicin results in increased glutathione transferase activity], in Plasma (PMID 17582587)
- Drugs, Chinese Herbal inhibits the reaction [Doxorubicin results in increased glutathione transferase activity], in Liver (PMID 17582587)
- Drugs, Chinese Herbal inhibits the reaction [Doxorubicin results in increased lipid catabolic process], in Plasma (PMID 17582587)
- Drugs, Chinese Herbal inhibits the reaction [Doxorubicin results in increased lipid catabolic process], in Liver (PMID 17582587)
- Drugs, Chinese Herbal inhibits the reaction [Doxorubicin results in increased lipid catabolic process], in Kidney (PMID 17582587)
- Drugs, Chinese Herbal inhibits the reaction [Mercuric Chloride results in increased necrotic cell death], in Kidney Tubules, Epithelial Cells (PMID 29045746)
- Drugs, Chinese Herbal inhibits the reaction [Lipopolysaccharides results in increased negative regulation of cell size], in PC12 Cells (PMID 34874107)
- Drugs, Chinese Herbal inhibits the reaction [Endosulfan results in increased negative regulation of mitochondrion organization], in Leydig Cells, Cell Line, Mitochondria (PMID 34089567)
- Drugs, Chinese Herbal inhibits the reaction [Endosulfan results in increased negative regulation of testosterone secretion], in Leydig Cells, Cell Line (PMID 34089567)
- Drugs, Chinese Herbal inhibits the reaction [Doxorubicin results in increased nitric oxide biosynthetic process], in Plasma (PMID 17582587)
- Drugs, Chinese Herbal inhibits the reaction [Doxorubicin results in increased nitric-oxide synthase activity], in Plasma (PMID 17582587)
- Drugs, Chinese Herbal inhibits the reaction [dinitrophenyl-bovine serum albumin results in increased positive regulation of basophil degranulation], in Basophils, Cell Line, Tumor (PMID 31751647)
- Drugs, Chinese Herbal inhibits the reaction [Lipopolysaccharides results in increased positive regulation of nitric oxide biosynthetic process], in PC12 Cells (PMID 34874107)
- BRL 15572 inhibits the reaction [Drugs, Chinese Herbal results in increased positive regulation of vasoconstriction], in Aorta (PMID 19721332)
- Drugs, Chinese Herbal results in increased positive regulation of vasoconstriction, in Aorta (PMID 19721332)
- Ketanserin inhibits the reaction [Drugs, Chinese Herbal results in increased positive regulation of vasoconstriction], in Aorta (PMID 19721332)
- Prazosin inhibits the reaction [Drugs, Chinese Herbal results in increased positive regulation of vasoconstriction], in Aorta (PMID 19721332)
- Drugs, Chinese Herbal inhibits the reaction [bisphenol A results in increased reactive oxygen species metabolic process], in Plasma (PMID 24625398)
- Drugs, Chinese Herbal inhibits the reaction [Sodium, Dietary results in increased regulation of blood pressure], in Cardiovascular System (PMID 8982436)
- Drugs, Chinese Herbal results in decreased regulation of organ growth, in Cardiovascular System (PMID 8982436)
- Drugs, Chinese Herbal inhibits the reaction [Doxorubicin results in decreased superoxide dismutase activity], in Plasma (PMID 17582587)
- Drugs, Chinese Herbal inhibits the reaction [Doxorubicin results in decreased superoxide dismutase activity], in Liver (PMID 17582587)
- Drugs, Chinese Herbal inhibits the reaction [Doxorubicin results in decreased superoxide dismutase activity], in Kidney (PMID 17582587)
